Pathway: hydrogen sulfide biosynthesis
Organism: Shigella sonnei (strain Ss046)

Class: Sulfur metabolism

Sub-pathway: sulfite from sulfate
Step 1 of 3: Sulfate adenylyltransferase subunit 2, gene cysD (SSON_2900), UniProt Q3YYB0, EC 2.7.7.4
  sulfate + ATP + H(+) = adenosine 5'-phosphosulfate + diphosphate [RHEA:18133]
  Evidence for the pathway: by sequence model
Step 1 of 3: Sulfate adenylyltransferase subunit 1, gene cysN (SSON_2899), UniProt Q3YYB1, EC 2.7.7.4
  sulfate + ATP + H(+) = adenosine 5'-phosphosulfate + diphosphate [RHEA:18133]
  Function: With CysD forms the ATP sulfurylase (ATPS) that catalyzes the adenylation of sulfate producing adenosine 5'-phosphosulfate (APS) and diphosphate, the first enzymatic step in sulfur assimilation pathway. APS synthesis involves the formation of a high-energy phosphoric-sulfuric acid anhydride bond driven by GTP hydrolysis by CysN coupled to ATP hydrolysis by CysD.
  Evidence for the pathway: by sequence model
Step 2 of 3: Adenylyl-sulfate kinase, gene cysC (SSON_2898), UniProt Q3YYB2, EC 2.7.1.25
  adenosine 5'-phosphosulfate + ATP = 3'-phosphoadenylyl sulfate + ADP + H(+) [RHEA:24152]
  Evidence for the pathway: by sequence model
Step 3 of 3: Phosphoadenosine 5'-phosphosulfate reductase, gene cysH (SSON_2915), UniProt Q3YY96, EC 1.8.4.8
  [thioredoxin]-disulfide + sulfite + adenosine 3',5'-bisphosphate + 2 H(+) = [thioredoxin]-dithiol + 3'-phosphoadenylyl sulfate [RHEA:11724]
  Location: Cytoplasm
  Evidence for the pathway: by sequence model

Sub-pathway: hydrogen sulfide from sulfite (NADPH route)
Step 1 of 1: Sulfite reductase [NADPH] hemoprotein beta-component, gene cysI (SSON_2916), UniProt Q3YY95, EC 1.8.1.2
  hydrogen sulfide + 3 NADP(+) + 3 H2O = sulfite + 3 NADPH + 4 H(+) [RHEA:13801]
  Cofactors: siroheme, [4Fe-4S] cluster
  Function: Component of the sulfite reductase complex that catalyzes the 6-electron reduction of sulfite to sulfide. This is one of several activities required for the biosynthesis of L-cysteine from sulfate.
  Evidence for the pathway: by sequence model
Step 1 of 1: Sulfite reductase [NADPH] flavoprotein alpha-component, gene cysJ (SSON_2917), UniProt Q3YY94, EC 1.8.1.2
  hydrogen sulfide + 3 NADP(+) + 3 H2O = sulfite + 3 NADPH + 4 H(+) [RHEA:13801]
  Cofactors: FAD, FMN
  Evidence for the pathway: by sequence model
